Organism: Cyanobacteria
Source: RegPrecise 3
Regulator type: Transcription factor
Regulation mode: repressor (activator)
Genomes: Synechococcus elongatus PCC 7942 (2 genes); Synechocystis sp. PCC 6803 (8 genes); Synechococcus sp. PCC 7002 (5 genes); Cyanothece sp. PCC 8801 (15 genes); Cyanothece sp. ATCC 51142 (17 genes); Synechococcus sp. WH 8102 (1 genes); Nostoc sp. PCC 7120 (18 genes); Thermosynechococcus elongatus BP-1 (6 genes); Trichodesmium erythraeum IMS101 (12 genes); Synechococcus sp. JA-3-3Ab (10 genes); Cyanothece sp. PCC 7425 (5 genes); Microcystis aeruginosa NIES-843 (6 genes)
Most common sites: GTTAAGTC-(3)-GTTAAATT-(3)-ATTAGCCG, TTTAACTA-(3)-CATAATCT-(3)-CTCAATCT, TTTAACCA-(3)-CTTTACTA-(3)-CTTAACCT, TTTTACTT-(3)-CTTTCCCT-(3)-GTTAGCAA, CTTAACCT-(3)-CATAGTCT-(3)-CATAAGTT, ATTACCCA-(3)-TTTAGATG-(3)-TTTTTCTT

Regulated gene orthologs, most conserved first:
- pstS (Phosphate ABC transporter, substrate-binding protein): 9 of 12 genomes (slr1247, PCC8801_1024, cce_1163, all4575, tlr2164, Tery_3534, CYA_1552, Cyan7425_0664, MAE_18380)
- pstC (Phosphate ABC transporter, transmembrane protein 1): 7 of 12 genomes (slr1248, PCC8801_1023, cce_1164, all4574, tlr2165, CYA_1553, MAE_18370)
- pstA (Phosphate ABC transporter, transmembrane protein 2): 6 of 12 genomes (slr1249, PCC8801_1022, cce_1165, all4573, tlr2166, CYA_1554)
- pstB (Phosphate ABC transporter, ATP-binding protein): 6 of 12 genomes (slr1250, PCC8801_1021, cce_1166, all4572, tlr2167, CYA_1555)
- purF (Amidophosphoribosyltransferase (EC 2.4.2.14)): 5 of 12 genomes (Synpcc7942_0004, PCC8801_4178, cce_1211, all3651, Tery_3699)
- SYNPCC7002_A1357 (Conserved hypothetical protein): 5 of 12 genomes (SYNPCC7002_A1357, PCC8801_1847, cce_3317, null, Tery_4322)
- cysR (Transcription regulator, Fnr-Crp family): 5 of 12 genomes (SYNPCC7002_A1232, PCC8801_0346, tll1671, CYA_1541, MAE_18440)
- fbp (Fructose 1,6-bisphosphatase I (EC 3.1.3.11)): 5 of 12 genomes (PCC8801_0430, cce_4758, all4021, Tery_0682, MAE_23860)
- phoA1 (Alkaline phosphatase): 4 of 12 genomes (SYNPCC7002_A2352, SYNW2391, alr5291, Cyan7425_4261)
- phoA (Alkaline phosphatase): 3 of 12 genomes (Synpcc7942_1392, sll0654, cce_4621)
- sphX (Phosphate ABC transport system, substrate-binding protein): 3 of 12 genomes (sll0679, PCC8801_4067, cce_1859)
- rpaA (Transcription regulator, OmpR family): 3 of 12 genomes (slr0115, all0129, Tery_4937)
- ndbB (Type 2 NADH dehydrogenase): 3 of 12 genomes (SYNPCC7002_A2120, cce_0154, Tery_3661)
- yjjG (HAD-superfamily hydrolase, subfamily IA, variant 1): 3 of 12 genomes (SYNPCC7002_A2121, cce_0153, Tery_3660)
- ackA (Acetate kinase (EC 2.7.2.1)): 3 of 12 genomes (PCC8801_3887, cce_5183, MAE_02800)
- spoT (Guanosine-3',5'-bis(diphosphate) 3'-diphosphatase (EC 3.1.7.2)): 3 of 12 genomes (PCC8801_1433, cce_4391, Tery_2653)
- ppk (Polyphosphate kinase (EC 2.7.4.1)): 3 of 12 genomes (PCC8801_1625, cce_5174, Cyan7425_1977)
- rsbU (Protein serine/threonine phosphatase): 3 of 12 genomes (PCC8801_3662, all1758, Tery_0739)
- SYNPCC7002_A0979 (Transcription regulator, OmpR family): 3 of 12 genomes (PCC8801_2302, all3822, Tery_0954)
- SYNPCC7002_A2263 (Conserved hypothetical protein): 3 of 12 genomes (alr5259, Tery_2568, Cyan7425_4387)
- nucH (Endonuclease/exonuclease/phosphatase): 2 of 12 genomes (sll0656, PCC8801_1683)
- phoD (Phosphodiesterase/alkaline phosphatase D): 2 of 12 genomes (alr4976, CYA_2506)
- cce_4392 (hypothetical protein): 1 of 12 genomes (cce_4392)
- alr4975 (ABC-type transport system, ATP-binding protein): 1 of 12 genomes (alr4975)
- sphR (Phosphate metabolism transcription regulator, OmpR family): 1 of 12 genomes (Tery_2902)

Regulog: SphR - Cyanobacteria
Biological process: Phosphate metabolism
Effector: Inorganic phosphate
Regulator family: OmpR
